EC 3.2.2.22: rRNA N-glycosylase (BRENDA) (part 9 of 11)
Reaction: hydrolysis of the N-glycosylic bond at A-4324 in 28S rRNA from rat ribosomes

Protein in Momordica balsamina: Balsam apple [Kaur 2012]; RIP (D9J2T9) [Kushwaha 2012, Kushwaha 2013]; studied in [Ajji 2018]
Natural substrates and products in Momordica balsamina: rRNA + H2O -> ? [Kushwaha 2012, Kushwaha 2013]
Substrates and products in Momordica balsamina: 28S rRNA + H2O -> 400-bp Endo fragment + ? [Kaur 2012]; mRNA cap + H2O -> ? (mRNA cap structures including N7-methyl guanine, N7-methyl guanosine diphosphate, and N7-methyl guanosine triphosphate bind to RIP-1) [Kushwaha 2013]; balsamin exhibits both RNA N-glycosidase activity, and DNase-like activity, converting the supercoiled form of a plasmid into the linear form in a concentration-dependent manner [Ajji 2018]; rabbit reticulocyte rRNA + H2O -> ? [Ajji 2018]
Source tissue in Momordica balsamina: seed [Kaur 2012, Kushwaha 2012, Kushwaha 2013]
Subunits in Momordica balsamina: x * 28000, SDS-PAGE [Kaur 2012]; x * 30000, SDS-PAGE [Kushwaha 2012]; x * 29310, MALDI-TOF, recombinant protein [Ajji 2018]
Molecular weight in Momordica balsamina: 28000 Da (x * 28000, SDS-PAGE) [Kaur 2012]; 30000 Da (x * 30000, SDS-PAGE) [Kushwaha 2012]
pH stability in Momordica balsamina: 6-9 [Ajji 2018]
Thermal stability in Momordica balsamina: 20-60 °C [Ajji 2018]
Crystal structure in Momordica balsamina: hanging drop vapor diffusion method, using 16% (w/v) polyethylene glycol 6000 and 0.1 M sodium phosphate buffer at pH 6.5 [Kushwaha 2012]; vapor diffusion method, using 0.1 M sodium phosphate buffer pH 6.5 and 16% (w/v) polyethylene glycol 6000 [Kushwaha 2013]
Cloning in Momordica balsamina: expression in Escherichia coli [Ajji 2018]
Purification in Momordica balsamina: CM Sepharose column chromatography and Superdex-75 gel filtration [Kaur 2012]; Blue Sepharose 6 column chromatography, CMC-Sephadex gel filtration, and Sephadex G-50 gel filtration [Kushwaha 2012]; Blue Sepharose 6 column chromatography and CMC-Sephadex C-50 gel filtration [Kushwaha 2013]
Application in Momordica balsamina: medicine (the minimum inhibitory concentrations of recombinant balsamin for various pathogens ranges between 1.56 and 12.5 microg/ml) [Ajji 2018]
Names used in Momordica balsamina: balsamin [Kaur 2012, Ajji 2018]; ribosome-inactivating protein [Kaur 2012]; RIP [Kaur 2012, Kushwaha 2012]; ribosome inactivating protein [Kushwaha 2012]; RIP-1 [Kushwaha 2012, Kushwaha 2013]; type 1 RIP [Kushwaha 2012]; type 1 ribosome inactivating protein [Kushwaha 2013]

Protein in Iris sp.: studied in [Vandenbussche 2004b]
Natural substrates and products in Iris sp.: IRAb shows strong local antiviral activity against the tobacco mosaic virus, but cannot confersystemic protection against viruses, e.g. the tobacco etch virus [Vandenbussche 2004b]; IRIP shows strong local antiviral activity against the tobacco mosaic virus, but cannot confer systemic protection against viruses, e.g. the tobacco etch virus [Vandenbussche 2004b]
Substrates and products in Iris sp.: IRAb shows strong local antiviral activity against the tobacco mosaic virus [Vandenbussche 2004b]; IRIP shows strong local antiviral activity against the tobacco mosaic virus [Vandenbussche 2004b]
Specific activity in Iris sp.: tobacco mosaic virus infection inhibition rates in transgenic plants expressing IRAb, overview [Vandenbussche 2004b]
Variants in Iris sp.: construction of transgenic Nicotiana tabacum plants expressing the type-1 RIP IRIP from Iris sp., the transgenic plants show increased resistance against the tobacco mosaic and tobacco etch viruses compared to wild-type plants, and impaired development of roots as well as phenotypic aberrations, such as stunt growth due to a shortening in internodes, thickened, smaller and narrower leaves and chlorosis at age of seven weeks, overview, the enzyme acts cytotoxic in tobacco cells [Vandenbussche 2004b]; construction of transgenic Nicotiana tabacum plants expressing the type-2 RIP IRAb from Iris sp., the transgenic plants show increased resistance against the tobacco mosaic and tobacco etch viruses compared to wild-type plants, and impaired development of roots as well as phenotypic aberrations, such as stunt growth due to a shortening in internodes, thickened, smaller and narrower leaves and chlorosis at age of seven weeks, overview, the enzyme acts cytotoxic in tobacco cells [Vandenbussche 2004b]
Subunits in Iris sp.: overall enzyme structure, overview [Vandenbussche 2004b]
pH optimum in Iris sp.: 7.2 (assay at) [Vandenbussche 2004b]
Temperature optimum in Iris sp.: 37 °C (assay at) [Vandenbussche 2004b]
Cloning in Iris sp.: expression of IRAb in transgenic Nicotiana tabacum cv. Samsun plant leaves [Vandenbussche 2004b]; expression of IRIP in transgenic Nicotiana tabacum cv. Samsun plants [Vandenbussche 2004b]
Purification in Iris sp.: recombinant IRAb from transgenic Nicotiana tabacum cv. Samsun plant leaves by ammonium sulfate fractionation, galactose affinity chromatography, hydrophobic interaction chromatography, and dialysis [Vandenbussche 2004b]
Names used in Iris sp.: IRAb [Vandenbussche 2004b]; IRIP [Vandenbussche 2004b]; Iris agglutinin b [Vandenbussche 2004b]; Iris ribosome-inactivating protein [Vandenbussche 2004b]; PAG [Vandenbussche 2004b]; polynucleotide:adenosine glycosidase [Vandenbussche 2004b]; type I ribosome-inactivating protein [Vandenbussche 2004b]; type I RIP [Vandenbussche 2004b]; type II ribosome-inactivating protein [Vandenbussche 2004b]; type II RIP [Vandenbussche 2004b]; type-1 ribosome-inactivating protein [Vandenbussche 2004b]; type-1 RIP [Vandenbussche 2004b]; type-2 ribosome-inactivating protein [Vandenbussche 2004b]; type-2 RIP [Vandenbussche 2004b]

Protein in Trichosanthes sp.: studied in [Xu 2000, Yan 1999, Gu 2000, Peumans 2001, Guo 2003]; Bac Kann 8-98 [Chi 2001]
Natural substrates and products in Trichosanthes sp.: rRNA + H2O -> ? [Xu 2000, Yan 1999, Gu 2000, Chi 2001, Peumans 2001, Guo 2003]
Substrates and products in Trichosanthes sp.: rRNA + H2O -> ? (rat 28 S rRNA) [Xu 2000]; supercoiled double-stranded DNA + H2O -> nicked and linear forms of DNA [Peumans 2001]
Source tissue in Trichosanthes sp.: leaf [Chi 2001, Peumans 2001]
Variants in Trichosanthes sp.: Y70A (n-TCS mutant) [Yan 1999]; E85A (site-directed mutagenesis) [Guo 2003]; E85Q (site-directed mutagenesis) [Guo 2003]; E85R (site-directed mutagenesis) [Guo 2003]
Subunits in Trichosanthes sp.: monomer (1 * 27000, SDS-PAGE) [Chi 2001]
Molecular weight in Trichosanthes sp.: 27000 Da (matrix-assisted laser-desorption ionization) [Chi 2001]
Crystal structure in Trichosanthes sp.: crystal structures of several E85 mutant TCS complexes with adenosine-5'-monophosphate, E85A, space group P2(1)2(1)2(1), unit cell constants a = 38.3, b = 76.7, c= 79.2 [Yan 1999, Gu 2000, Guo 2003]; crystals of n-TCS, space group P2(1)2(1)2(1), unit cell constants a = 3.839 nm, b = 7.652 nm, c = 7.963 nm and mutant Y70A, space group P2(1)2(1)2(1), a = 3.830, b = 7.646, c = 7.943 [Yan 1999]; E85Q, space group P2(1)2(1)2(1), unit cell constants a = 38.0, b = 75.9, c= 78.4 [Yan 1999, Gu 2000, Guo 2003]; E85R, space group P2(1)2(1)2(1), unit cell constants a = 38.0, b = 75.3, c= 78.4 [Guo 2003]
Cloning in Trichosanthes sp.: cloned and overexpressed in Escherichia coli BL21(DE3) [Chi 2001]; transgenic tobacco expressing trichosanthin is completely resistant against infection by turnip mosaic virus [Peumans 2001]
Purification in Trichosanthes sp.: recombinant protein [Chi 2001]
Application in Trichosanthes sp.: medicine (TCS used as abortifacient in China) [Yan 1999, Peumans 2001]; agriculture (transgenic tobacco expressing trichosanthin is completely resistant against infection by turnip mosaic virus) [Peumans 2001]; medicine (trichosanthin is a potent HIV-1 inhibitor) [Peumans 2001]; medicine [Guo 2003]
Names used in Trichosanthes sp.: n-TCS [Yan 1999]; neo-trichosanthin [Yan 1999]; TCS [Yan 1999]; trichosanthin [Guo 2003]

Protein in Aralia elata: studied in [Tomatsu 2004]
Natural substrates and products in Aralia elata: the cytotoxic enzyme induces apoptosis in transformed cells by inhibiting protein synthesis and inactivating ribosomes, the enzyme targets diverse cells, overview [Tomatsu 2004]
Substrates and products in Aralia elata: 28S rRNA + H2O -> ? (substrate from rat liver ribosomes, generation of an R-fragment from 28S RNA, product determination using aniline coupling) [Tomatsu 2004]; the enzyme targets diverse cells, e.g. WI-38 cells or VA-13 cells, overview [Tomatsu 2004]
Inhibitors (-) in Aralia elata: fucose (glucose, mannose, and N-acetylglucosamine show poor inhibitory effects) [Tomatsu 2004]; galactose (and derivatives, inhibits the incorporation of the enzyme into target cells via its cell surface receptor, and inhibits the inhibition of protein synthesis through the enzyme, minimum inhibition concentration is 3.3 mM) [Tomatsu 2004]; lactose (minimum inhibition concentration is 0.8 mM) [Tomatsu 2004]; melibiose (minimum inhibition concentration is 1.0 mM) [Tomatsu 2004]; N-acetylgalactosamine (minimum inhibition concentration is 4.2 mM) [Tomatsu 2004]
Specific activity in Aralia elata: cytotoxic effects on WI-38 and VA-13 cells [Tomatsu 2004]
Localisation in Aralia elata: extracellular (the enzyme enters target cells via its cell surface receptor) [Tomatsu 2004]
Source tissue in Aralia elata: shoot [Tomatsu 2004]
Post-translational modification in Aralia elata: glycoprotein [Tomatsu 2004]
Variants in Aralia elata: the cytotoxic enzyme induces apoptosis in transformed cells [Tomatsu 2004]
Subunits in Aralia elata: dimer (1 * 29000, A-chain, + 1 * 32000, B-chain, SDS-PAGE) [Tomatsu 2004]
Molecular weight in Aralia elata: 29000 Da (1 * 29000, A-chain, + 1 * 32000, B-chain, SDS-PAGE) [Tomatsu 2004]; 32000 Da (1 * 29000, A-chain, + 1 * 32000, B-chain, SDS-PAGE) [Tomatsu 2004]
Purification in Aralia elata: native enzyme 611.4fold from shoots by ammonium sulfate fractionation, ion exchange chromatography and gel filtration [Tomatsu 2004]
Names used in Aralia elata: aralin [Tomatsu 2004]; RIP [Tomatsu 2004]; RNA N-glycosidase [Tomatsu 2004]; type II ribosome-inactivating protein [Tomatsu 2004]

Protein in Momordica cochinchinensis: studied in [Bolognesi 1989, Chuethong 2007]
Natural substrates and products in Momordica cochinchinensis: rRNA + H2O -> ? [Bolognesi 1989]; enzyme shows strong inhibitory activity on protein synthesis in rabbit cell-free reticulocyte lysate system with IC50 value of 0.36nM. Enzyme is cytotoxic. IC50 values of Cochinin B are 16.9, 114 and 574 nM for human cervical epithelial carcinoma cell, HEK 293 and NCI-H187 cell, respectively [Chuethong 2007]
Substrates and products in Momordica cochinchinensis: inhibits protein synthesis by a rabbit-reticulocyte lysate and phenylalanine polymerization by isolated ribosomes [Bolognesi 1989]; momorcochin-S damages rRNA in the same manner as ricin [Bolognesi 1989]; 28S rRNA + H2O -> ? (source: ribosome of HeLa cell; product: depurination of rRNA and release of RNA fragment of approximately 400 nucleotides) [Chuethong 2007]
Specific activity in Momordica cochinchinensis: 0.2857 units/mg, one unit is the amount of protein necessary to inhibit protein synthesis by 50% in 1 ml rabbit reticulocyte lysate [Bolognesi 1989]
Source tissue in Momordica cochinchinensis: root [Bolognesi 1989]; seed [Bolognesi 1989, Chuethong 2007]
Post-translational modification in Momordica cochinchinensis: glycoprotein [Bolognesi 1989]
Subunits in Momordica cochinchinensis: monomer (1 * 30700, momorchochin-S, SDS-PAGE) [Bolognesi 1989]; monomer (1 * 28000, SDS-PAGE) [Chuethong 2007]
Molecular weight in Momordica cochinchinensis: 30700 Da (1 * 30700, momorchochin-S, SDS-PAGE) [Bolognesi 1989]; 31000 Da (momorchochin-S, gel filtration) [Bolognesi 1989]; 28000 Da (gel filtration) [Chuethong 2007]
pI in Momordica cochinchinensis: alkaline isoelectric point [Bolognesi 1989]
Storage in Momordica cochinchinensis: 4°C, stable for months [Chuethong 2007]
Names used in Momordica cochinchinensis: momorcochin (isoform purified from roots) [Bolognesi 1989]; Cochinin B [Chuethong 2007]

Protein in Hordeum vulgare: barley [Peumans 2001]; studied in [Stirpe 2004, Stirpe 2013]; RIP30A (P04399) [Chhikara 2012]
Reaction and mechanism in Hordeum vulgare: A4324 in 28S rRNA + H2O = deadenylated 28S rRNA + adenine (catalytic mechanism) [Stirpe 2004]
Natural substrates and products in Hordeum vulgare: rRNA + H2O -> ? [Peumans 2001, Stirpe 2013]; the enzyme shows antifungal activity and inactivates fungal ribosomes, which is increased by association with glucanase and chitinase facilitating the entry of RIP [Stirpe 2004]
Subunits in Hordeum vulgare: 2 domains connected by a covalent linker [Stirpe 2004]
Molecular weight in Hordeum vulgare: 60000 Da [Peumans 2001]
Cloning in Hordeum vulgare: expressed in Brassica juncea (Indian mustard) [Chhikara 2012]
Application in Hordeum vulgare: agriculture (the enzyme shows antifungal activity) [Stirpe 2004]; medicine (the enzyme shows antifungal activity) [Stirpe 2004]; biotechnology (combined expression of a barley class II chitinase and type I ribosome inactivating protein in transgenic Brassica juncea provides protection against Alternaria brassicae) [Chhikara 2012]; agriculture (transgenic tobacco plants transfected with the enzyme from barley acquire an increased resistance to Rhizoctonia solani infection. The expression of barley gene in transgenic mulberry displays enhanced tolerance against drought, salinity and cold stress) [Stirpe 2013]
Names used in Hordeum vulgare: JIP60 [Peumans 2001, Stirpe 2004, Stirpe 2013]; type 3 RIP [Stirpe 2004]; type III ribosome-inactivating protein [Stirpe 2004]; RIP [Chhikara 2012, Stirpe 2013]; type I ribosome inactivating protein [Chhikara 2012]; ribosome-inactivating protein [Stirpe 2013]

Protein in Corynebacterium diphtheriae: studied in [Yamasaki 2004, Trujillo 2010, Fratelli 2011, Murphy 2011]
Natural substrates and products in Corynebacterium diphtheriae: the cytotoxic enzyme inhibits protein synthesis by inactivation of ribosomes in target cells, e.g. Caco-2 and Vero cells [Yamasaki 2004]
Function in Corynebacterium diphtheriae: physiological function (Corynebacterium diphtheriae secretes the diphtheria toxin, a virulence factor that can be lethal to the human organism at doses below 0.0001 mg/kg of body weight. During infections, the toxin binds to the cell membrane and subunit A will enter the cytoplasm and catalyze the ADP-ribosylation and inactivation of elongation factor 2 thus killing the eukaryotic cell by inhibiting ribosomal translocation) [Fratelli 2011]
Localisation in Corynebacterium diphtheriae: extracellular (the enzyme enters target cells via its cell surface receptor) [Yamasaki 2004]; cytosol (the molecular mechanism of diphtheria toxin catalytic domain entry into the eukaryotic cell cytosol is facilitated by target cell proteins) [Murphy 2011]; membrane [Murphy 2011]
Source tissue in Corynebacterium diphtheriae: commercial preparation [Yamasaki 2004]
Variants in Corynebacterium diphtheriae: K213A (the mutation results in a loss of 1-2 logs of cytotoxic potency relative to the wild type fusion protein toxin) [Trujillo 2010]; K215A (the mutant retains full cytotoxic activity) [Trujillo 2010]; K217A (the mutation results in a loss of 1-2 logs of cytotoxic potency relative to the wild type fusion protein toxin) [Trujillo 2010]; K222A (the mutation results in a loss of 1-2 logs of cytotoxic potency relative to the wild type fusion protein toxin) [Trujillo 2010]
Subunits in Corynebacterium diphtheriae: heterodimer (1 * 40000 + 1 * 22000, chain B and chain A, SDS-PAGE) [Fratelli 2011]
Molecular weight in Corynebacterium diphtheriae: 22000 Da (1 * 40000 + 1 * 22000, chain B and chain A, SDS-PAGE) [Fratelli 2011]; 40000 Da (1 * 40000 + 1 * 22000, chain B and chain A, SDS-PAGE) [Fratelli 2011]
Cloning in Corynebacterium diphtheriae: expressed in Escherichia coli [Trujillo 2010]
Purification in Corynebacterium diphtheriae: Blue Sepharose column chromatography [Fratelli 2011]
Names used in Corynebacterium diphtheriae: diphtheria toxin [Yamasaki 2004, Trujillo 2010, Fratelli 2011, Murphy 2011]; RNA N-glycosidase [Yamasaki 2004]; type II ribosome-inactivating protein [Yamasaki 2004]

Protein in Sambucus ebulus: studied in [Hartley 2004]
Natural substrates and products in Sambucus ebulus: the enzyme binds specifically to terminal N-acetylneuramic acid of the target cell surface receptor [Hartley 2004]
Substrates and products in Sambucus ebulus: DNA + H2O -> ? (primarily DNA substrate, polynucleotide:adenosine glycosidase activity) [Hartley 2004]; the enzyme shows polynucleotide:adenosine glycosidase, PAGase, activity [Hartley 2004]; naked rRNA + H2O -> ? (primarily DNA substrate, polynucleotide:adenosine glycosidase activity) [Hartley 2004]; polyA + H2O -> ? (primarily DNA substrate, polynucleotide:adenosine glycosidase activity) [Hartley 2004]
Source tissue in Sambucus ebulus: bark [Hartley 2004]; leaf [Hartley 2004]
Subunits in Sambucus ebulus: structure comparison and analysis [Hartley 2004]
Names used in Sambucus ebulus: cytotoxic ribosome-inactivating lectin [Hartley 2004]; ebulin b [Hartley 2004]; ebulitin alpha [Hartley 2004]; ebulitin beta [Hartley 2004]; ebulitin gamma [Hartley 2004]; PGase [Hartley 2004]; polynucleotide:adenosine glycosidase [Hartley 2004]; type I ribosome-inactivating protein [Hartley 2004]; type I RIP [Hartley 2004]; type II ribosome-inactivating protein [Hartley 2004]

Protein in Mirabilis jalapa: Mirabilis antiviral protein, MAP, MAP variants can maintain their N-glycosidase activity when the conserved Glu-168 and Arg-171 are changed to similar charged residues [Habuka 1992]; studied in [Hartley 2004]
Natural substrates and products in Mirabilis jalapa: rRNA + H2O -> ? (inhibits mechanical transmission of plant viruses such as tobacco mosaic virus) [Habuka 1992]
Substrates and products in Mirabilis jalapa: inactivates both eukaryotic and procaryotic ribosomes by means of site-specific RNA N-glycosidase activity, inhibits mechanical transmission of plant viruses [Habuka 1992]; rRNA + H2O -> ? [Habuka 1992]; the enzyme shows polynucleotide:adenosine glycosidase, PAGase, activity [Hartley 2004]
Source tissue in Mirabilis jalapa: root [Habuka 1992, Hartley 2004]
Variants in Mirabilis jalapa: E168D (replacing DNA fragments of the total synthetic gene of MAP, weaker inhibitory effect) [Habuka 1992]; R26L (replacing DNA fragments of the total synthetic gene of MAP) [Habuka 1992]; R48L (replacing DNA fragments of the total synthetic gene of MAP) [Habuka 1992]; Y118F (replacing DNA fragments of the total synthetic gene of MAP, slightly stronger inhibitory effect) [Habuka 1992]; Y72F (replacing DNA fragments of the total synthetic gene of MAP, slightly stronger inhibitory effect) [Habuka 1992]
Cloning in Mirabilis jalapa: synthetic gene variants expressed in Escherichia coli MM294 [Habuka 1992]
Purification in Mirabilis jalapa: wild-type and recombinant proteins [Habuka 1992]
Names used in Mirabilis jalapa: MAP (MAP, a MAP variant with Arg-26 changed to Leu is designated R26L, a MAP variant with Arg-28 changed to Leu is designated R28L) [Habuka 1992]; MAP [Hartley 2004]; type I ribosome-inactivating protein [Hartley 2004]; type I RIP [Hartley 2004]

Protein in Nicotiana tabacum: studied in [Sharma 2004]
Natural substrates and products in Nicotiana tabacum: the enzyme inhibits translation of rabbit reticulocytes and wheat germ lysate, the enzyme shows anti-microbial activity, e.g. against Trichoderma reesei, Ervinia amylovora, Shigella asonei, Salmonella typhimurium, Rhizobium leguminosarum, Cytospora cankar, and Pseudomonas solancearum, overview [Sharma 2004]
Substrates and products in Nicotiana tabacum: Artemia sp. ribosome + H2O -> ? (depurination of rRNA) [Sharma 2004]; hering sperm DNA + H2O -> ? (adenine releasing activity) [Sharma 2004]; rat ribosome + H2O -> ? (depurination of rRNA) [Sharma 2004]; tRNA + H2O -> ? (adenine releasing activity) [Sharma 2004]; yeast ribosome + H2O -> ? (depurination of rRNA) [Sharma 2004]
Specific activity in Nicotiana tabacum: adenine releasing activity with substrates hering sperm DNA, rRNA, and tRNA, depurination activity with ribosome substrate from Artemia sp. and rat [Sharma 2004]
Source tissue in Nicotiana tabacum: leaf [Sharma 2004]
Subunits in Nicotiana tabacum: x * 26000, SDS-PAGE [Sharma 2004]; the N-terminal amino acid sequence of the enzyme is identical with that of several superoxide dimutases [Sharma 2004]
Molecular weight in Nicotiana tabacum: 26000 Da (x * 26000, SDS-PAGE) [Sharma 2004]
pH range in Nicotiana tabacum: 4-7 (the pH preference depends on the substrate type, overview) [Sharma 2004]
Temperature optimum in Nicotiana tabacum: 37 °C (assay at) [Sharma 2004]
Purification in Nicotiana tabacum: native enzyme from leaves by ion exchange chromatography and gel filtration [Sharma 2004]
Names used in Nicotiana tabacum: (ribosome-inactivating protein)-like protein [Sharma 2004]; TRIP [Sharma 2004]; type I RIP [Sharma 2004]

Protein in Cucurbita pepo: studied in [Yoshinari 1996, Hartley 2004]
Natural substrates and products in Cucurbita pepo: rRNA + H2O -> ? [Yoshinari 1996]
Substrates and products in Cucurbita pepo: also active on wheat-germ ribosomes and Escherichia coli ribosomes [Yoshinari 1996]; rRNA + H2O -> ? (pepocin cleaves the N-glycosidic bond at A4324 in rabbit 28S rRNA) [Yoshinari 1996]; the enzyme shows polynucleotide:adenosine glycosidase, PAGase, activity [Hartley 2004]
Specific activity in Cucurbita pepo: specific activity 2500000 U/mg, 1 unit is the amount of enzyme causing 50% inhibition in 1 ml [Yoshinari 1996]
Source tissue in Cucurbita pepo: fruit [Yoshinari 1996, Hartley 2004]; leaf (intercellular space) [Yoshinari 1996]; sarcocarp [Yoshinari 1996]
Molecular weight in Cucurbita pepo: 26000 Da (gel filtration) [Yoshinari 1996]
pI in Cucurbita pepo: 9.9 (isoelectric focusing) [Yoshinari 1996]
Stability in Cucurbita pepo: retains activity upon freeze-thawing [Yoshinari 1996]
Storage in Cucurbita pepo: -20°C, purified protein is stable for at least 6 months [Yoshinari 1996]
Names used in Cucurbita pepo: pepocin [Yoshinari 1996, Hartley 2004]; type I ribosome-inactivating protein [Hartley 2004]; type I RIP [Hartley 2004]

Protein in Ximenia americana: studied in [Horrix 2011, Bayer 2012]; rpx (Q2PA54) [Adwan 2014]
Natural substrates and products in Ximenia americana: 28S rRNA + H2O -> apurinic 28S rRNA + adenine (depurination of a specific adenine in 28S rRNA) [Horrix 2011]; rRNA + H2O -> ? [Adwan 2014, Bayer 2012]
Substrates and products in Ximenia americana: bi- and triantennary complex N-glycan structures and cancer-related, custered single O-linked GalNAc-glycostructures are specifically bound by riproximin. Riproximin is specific for asialo-glycostructures [Bayer 2012]
Function in Ximenia americana: physiological function (riproximin induces the (protein kinase RNA-activated)-like endoplasmic reticulum kinase branch of the unfolded protein response and activates the activating transcription factor 6 pathway of the unfolded protein response, but not the inositol-requiring protein 1 branch) [Horrix 2011]
Subunits in Ximenia americana: heterodimer (1 * 29000 + 1 * 31000, SDS-PAGE) [Adwan 2014]
Molecular weight in Ximenia americana: 29000 Da (1 * 29000 + 1 * 31000, SDS-PAGE) [Adwan 2014]; 31000 Da (1 * 29000 + 1 * 31000, SDS-PAGE) [Adwan 2014]
Purification in Ximenia americana: Capto Q column chromatography and lactosylSepharose column chromatography [Adwan 2014]
Names used in Ximenia americana: ribosome-inactivating protein type II [Horrix 2011]; RIP [Horrix 2011, Bayer 2012]; riproximin [Horrix 2011, Adwan 2014, Bayer 2012]; Rpx [Adwan 2014, Bayer 2012]; type II ribosome inactivating protein [Adwan 2014]; type II ribosome-inactivating protein [Bayer 2012]

Protein in Saccharina japonica: kelp, cryptogamic marine algal plant, A [Liu 2002]; studied in [Liu 2017]
Natural substrates and products in Saccharina japonica: rRNA + H2O -> ? [Liu 2002]
Substrates and products in Saccharina japonica: also depurinates synthetic SRD RNA [Liu 2002]; rRNA + H2O -> ? (cleaves the N-glycosidic bond and removes adenine at A-4324 in 28 S rRNA when intact rat ribosomes are the substrate, cleaves the same N-glycosidic bond in naked 28 S rRNA) [Liu 2002]; rat 28S rRNA + H2O -> ? [Liu 2017]
Specific activity in Saccharina japonica: specific activity 8067000 U mg-1, 1 unit is the amount of protein necessary to inhibit protein synthesis by 50% in 0.05 ml rabbit reticulocyte lysate [Liu 2002]
Function in Saccharina japonica: physiological function (lamjapin inhibits protein synthesis in the cell-free system of rabbit reticulocyte with an IC50 value of about 0.03-4 nM) [Liu 2017]
Source tissue in Saccharina japonica: leaf [Liu 2002]; seed [Liu 2017]
Subunits in Saccharina japonica: x * 36000, SDS-PAGE [Liu 2017]
Molecular weight in Saccharina japonica: 36000 Da (SDS-PAGE) [Liu 2002]
pI in Saccharina japonica: 8.45 (isoelectric focusing) [Liu 2002]; 8.4 (isoelectric focusing) [Liu 2017]
Names used in Saccharina japonica: lamjapin [Liu 2002, Liu 2017]

References:
[Xu 2000] Xu, Y.Z.; Liu, W.Y. Effects of the active aldehyde group generated by RNA N-glycosidase in the sarcin/ricin domain of rat 28S ribosomal RNA on peptide elongation (2000), Biol. Chem., 381, 113-119.
[Bolognesi 1989] Bolognesi, A.; Barbieri, L.; Carnicelli, D.; Abbondanza, A.; Cenini, P.; Falasca, A.I.; Dinota, A.; Stirpe, F. Purification and properties of a new ribosome-inactivating protein with RNA N-glycosidase activity suitable for immunotoxin preparation from the seeds of Momordica cochinchinensis (1989), Biochim. Biophys. Acta, 993, 287-292.
[Habuka 1992] Habuka, N.; Miyano, M.; Kataoka, J.; Tsuge, H.; Noma, M. Specificities of RNA N-glycosidase activity of Mirabilis antiviral protein variants (1992), J. Biol. Chem., 267, 7758-7760.
[Yoshinari 1996] Yoshinari, S.; Yokota, S.; Sawamoto, H.; Koresawa, S.; Tamura, M.; Endo, Y. Purification, characterization and subcellular localization of a type-1 ribosome-inactivating protein from the sarcocarp of Cucurbita pepo (1996), Eur. J. Biochem., 242, 585-591.
[Yan 1999] Yan, L.; Wu, S.; Li, H.G.; Li, J.H.; Wong, R.N.S.; Shi, Q.L.; Dong, Y.C. Role of TYR70 in the N-glycosidase activity of neo-trichosanthin (1999), Toxicon, 37, 961-972.
[Gu 2000] Gu, Y.J.; Xia, Z.X. Crystal structures of the complexes of trichosanthin with four substrate analogs and catalytic mechanism of RNA N-glycosidase (2000), Proteins, 39, 37-46.
[Chi 2001] Chi, P.V.; Truong, H.Q.; Ha, N.T.; Chung, W.I.; Binh, L.T. Characterization of trichobakin, a type I ribosome-inactivating protein from Trichosanthes sp. Bac Kan 8-98 (2001), Biotechnol. Appl. Biochem., 34, 85-92.
[Peumans 2001] Peumans, W.J.; Hao, Q.; Van Damme, E.J. Ribosome-inactivating proteins from plants: more than RNA N-glycosidases? (2001), FASEB J., 15, 1493-1506.
[Liu 2002] Liu, R.S.; Yang, J.H.; Liu, W.Y. Isolation and enzymatic characterization of lamjapin, the first ribosome-inactivating protein from cryptogamic algal plant (Laminaria japonica A) (2002), Eur. J. Biochem., 269, 4746-4752.
[Guo 2003] Guo, Q.; Zhou, W.; Too, H.M.; Li, J.; Liu, Y.; Bartlam, M.; Dong, Y.; Wong, K.B.; Shaw, P.C.; Rao, Z. Substrate binding and catalysis in trichosanthin occur in different sites as revealed by the complex structures of several E85 mutants (2003), Protein Eng., 16, 391-396.
[Yamasaki 2004] Yamasaki, C.; Nishikawa, K.; Zeng, X.T.; Katayama, Y.; Natori, Y.; Komatsu, N.; Oda, T. Induction of cytokines by toxins that have an identical RNA N-glycosidase activity: Shiga toxin, ricin, and modeccin (2004), Biochim. Biophys. Acta, 1671, 44-50.
[Hartley 2004] Hartley, M.R.; Lord, J.M. Cytotoxic ribosome-inactivating lectins from plants (2004), Biochim. Biophys. Acta, 1701, 1-14.
[Tomatsu 2004] Tomatsu, M.; Kondo, T.; Yoshikawa, T.; Komeno, T.; Adachi, N.; Kawasaki, Y.; Ikuta, A.; Tashiro, F. An apoptotic inducer, aralin, is a novel type II ribosome-inactivating protein from Aralia elata (2004), Biol. Chem., 385, 819-827.
[Sharma 2004] Sharma, N.; Park, S.W.; Vepachedu, R.; Barbieri, L.; Ciani, M.; Stirpe, F.; Savary, B.J.; Vivanco, J.M. Isolation and characterization of an RIP (ribosome-inactivating protein)-like protein from tobacco with dual enzymatic activity (2004), Plant Physiol., 134, 171-181.
[Vandenbussche 2004b] Vandenbussche, F.; Peumans, W.J.; Desmyter, S.; Proost, P.; Ciani, M.; Van Damme, E.J. The type-1 and type-2 ribosome-inactivating proteins from Iris confer transgenic tobacco plants local but not systemic protection against viruses (2004), Planta, 220, 211-221.
[Stirpe 2004] Stirpe, F. Ribosome-inactivating proteins (2004), Toxicon, 44, 371-383.
[Chuethong 2007] Chuethong, J.; Oda, K.; Sakurai, H.; Saiki, I.; Leelamanit, W. Cochinin B, a novel ribosome-inactivating protein from the seeds of Momordica cochinchinensis (2007), Biol. Pharm. Bull., 30, 428-432.
[Horrix 2011] Horrix, C.; Raviv, Z.; Flescher, E.; Voss, C.; Berger, M. Plant ribosome-inactivating proteins type II induce the unfolded protein response in human cancer cells (2011), Cell. Mol. Life Sci., 68, 1269-1281.
[Trujillo 2010] Trujillo, C.; Taylor-Parker, J.; Harrison, R.; Murphy, J.R. Essential lysine residues within transmembrane helix 1 of diphtheria toxin facilitate COPI binding and catalytic domain entry (2010), Mol. Microbiol., 76, 1010-1019.
[Chhikara 2012] Chhikara, S.; Chaudhury, D.; Dhankher, O.; Jaiwal, P. Combined expression of a barley class II chitinase and type I ribosome inactivating protein in transgenic Brassica juncea provides protection against Alternaria brassicae (2012), Plant Cell Tissue Organ Cult., 108, 83-89.
[Fratelli 2011] Fratelli, F.; Abrahao-Neto, J.; Caricati, A.T.; Borges, M.M.; Guidolin, R.; Caricati, C.P. An alternative method for purifying and detoxifying diphtheria toxin (2011), Toxicon, 57, 1093-1100.
[Murphy 2011] Murphy, J.R. Mechanism of diphtheria toxin catalytic domain delivery to the eukaryotic cell cytosol and the cellular factors that directly participate in the process (2011), Toxins, 3, 294-308.
[Kaur 2012] Kaur, I.; Yadav, S.; Hariprasad, G.; Gupta, R.; Srinivasan, A.; Batra, J.; Puri, M. Balsamin, a novel ribosome-inactivating protein from the seeds of Balsam apple Momordica balsamina (2012), Amino Acids, 43, 973-981.
[Kushwaha 2012] Kushwaha, G.S.; Pandey, N.; Sinha, M.; Singh, S.B.; Kaur, P.; Sharma, S.; Singh, T.P. Crystal structures of a type-1 ribosome inactivating protein from Momordica balsamina in the bound and unbound states (2012), Biochim. Biophys. Acta, 1824, 679-691.
[Adwan 2014] Adwan, H.; Bayer, H.; Pervaiz, A.; Sagini, M.; Berger, M.R. Riproximin is a recently discovered type II ribosome inactivating protein with potential for treating cancer (2014), Biotechnol. Adv., 32, 1077-1090.
[Bayer 2012] Bayer, H.; Essig, K.; Stanzel, S.; Frank, M.; Gildersleeve, J.C.; Berger, M.R.; Voss, C. Evaluation of riproximin binding properties reveals a novel mechanism for cellular targeting (2012), J. Biol. Chem., 287, 35873-35886.
[Kushwaha 2013] Kushwaha, G.S.; Yamini, S.; Kumar, M.; Sinha, M.; Kaur, P.; Sharma, S.; Singh, T.P. First structural evidence of sequestration of mRNA cap structures by type 1 ribosome inactivating protein from Momordica balsamina (2013), Proteins, 81, 896-905.
[Stirpe 2013] Stirpe, F. Ribosome-inactivating proteins: from toxins to useful proteins (2013), Toxicon, 67, 12-16.
[Liu 2017] Liu, W.Y. Research on ribosome-inactivating proteins from angiospermae to gymnospermae and cryptogamia (2017), Am. J. Transl. Res., 9, 5719-5742 .
[Ajji 2018] Ajji, P.K.; Sonkar, S.P.; Walder, K.; Puri, M. Purification and functional characterization of recombinant balsamin, a ribosome-inactivating protein from Momordica balsamina (2018), Int. J. Biol. Macromol., 114, 226-234 .